Organism: Streptococcus sanguinis (strain SK36)

Member: Probable tRNA sulfurtransferase, gene thiI (SSA_1058), UniProt A3CMR7, EC 2.8.1.4
  [ThiI sulfur-carrier protein]-S-sulfanyl-L-cysteine + a uridine in tRNA + 2 reduced [2Fe-2S]-[ferredoxin] + ATP + H(+) = [ThiI sulfur-carrier protein]-L-cysteine + a 4-thiouridine in tRNA + 2 oxidized [2Fe-2S]-[ferredoxin] + AMP + diphosphate [RHEA:24176]
  [ThiS sulfur-carrier protein]-C-terminal Gly-Gly-AMP + S-sulfanyl-L-cysteinyl-[cysteine desulfurase] + AH2 = [ThiS sulfur-carrier protein]-C-terminal-Gly-aminoethanethioate + L-cysteinyl-[cysteine desulfurase] + A + AMP + 2 H(+) [RHEA:43340]
  Location: Cytoplasm
  Function: Catalyzes the ATP-dependent transfer of a sulfur to tRNA to produce 4-thiouridine in position 8 of tRNAs, which functions as a near-UV photosensor. Also catalyzes the transfer of sulfur to the sulfur carrier protein ThiS, forming ThiS-thiocarboxylate. This is a step in the synthesis of thiazole, in the thiamine biosynthesis pathway. The sulfur is donated as persulfide by IscS.
  Evidence for the pathway: by sequence model

Pathway: thiamine diphosphate biosynthesis (cofactor biosynthesis) in Streptococcus sanguinis (strain SK36).
